Reaction: Haxglutamyl folate (DHF) (MNXM3615) + H2O (WATER) = Pentaglutamyl folate (DHF) (MNXM4080) + L-glutamate (MNXM741173)
Mass and charge balanced.
Compounds:
- Haxglutamyl folate (DHF) (MNXM3615; biggM:6dhf), C44H49N12O21, charge -7, SMILES NC1=NC2=C(N=C(CNC3=CC=C(C(=O)N(C(=O)CCC(N)C(=O)[O-])[C@](C(=O)CCC(N)C(=O)[O-])(C(=O)OC(=O)CCC(N)C(=O)[O-])C(CC(=O)[O-])(C(=O)CCC(N)C(=O)[O-])C(=O)CCC(N)C(=O)[O-])C=C3)CN2)C([O-])=N1
- H2O (WATER; mnx:WATER), H2O, charge 0, SMILES [H]O[H]
- Pentaglutamyl folate (DHF) (MNXM4080; biggM:5dhf), C39H43N11O18, charge -6, SMILES [NH-]C1=NC2=C(N=C(CNC3=CC=C(C(=O)N(C(=O)CCC(N)C(=O)[O-])[C@@](C(=O)CCC(N)C(=O)[O-])(C(=O)OC(=O)CCC(N)C(=O)[O-])C(CC(=O)[O-])C(=O)CCC(N)C(=O)[O-])C=C3)CN2)C(O)=N1
- L-glutamate (MNXM741173; chebi:29985), C5H8NO4, charge -1, SMILES [NH3+][C@@H](CCC(=O)[O-])C(=O)[O-]

The same reaction in each source database:
- BiGG: L-Glutamate + Pentaglutamyl folate (DHF) = H2O H2O + Haxglutamyl folate (DHF)
- BiGG: Pentaglutamyl folate (DHF) + L-Glutamate = Haxglutamyl folate (DHF) + H2O H2O

Names: Gamma-glutamyl hydrolase (6DHF), extracellular; Gamma-glutamyl hydrolase (6DHF), lysosomal

Source identifiers: BiGG GGH_6DHFe, BiGG GGH_6DHFl
MetaNetX MNXR100122
